One subsystem of  (BioModels MODEL2408040001), a genome-scale metabolic model of an unnamed organism: 8 reactions and 13 genes.

- ATP + (R)-Glycerate => H+ + ADP + D-Glycerate 2-phosphate in the cytoplasm. glycerate kinase (EC 2.7.1.31), encoded by SCO2145 or SCO6466.
- NAD+ + 3-Phospho-D-glycerate => H+ + NADH + 3-Phosphohydroxypyruvate in the cytoplasm. phosphoglycerate dehydrogenase (EC 1.1.1.95), encoded by SCO5515.
- L-Glutamate + 3-Phosphohydroxypyruvate => 2-Oxoglutarate + O-Phospho-L-serine in the cytoplasm. phosphoserine transaminase (EC 2.6.1.52), encoded by SCO4366.
- H2O + O-Phospho-L-serine => Phosphate + L-Serine in the cytoplasm. phosphoserine phosphatase (L-serine) (EC 3.1.3.3), encoded by SCO1808.
- 5,6,7,8-Tetrahydrofolate + L-Serine => H2O + Glycine + 5,10-Methylenetetrahydrofolate in the cytoplasm. glycine hydroxymethyltransferase (EC 2.1.2.1), encoded by SCO4837 or SCO5470 or SCO5364.
- Acetyl-CoA + Glycine <=> CoA + L-2-Amino-3-oxobutanoate in the cytoplasm. glycine C-acetyltransferase (EC 2.3.1.29), encoded by SCO6800.
- L-Serine => Ammonium + Pyruvate in the cytoplasm. L-serine deaminase (EC 4.3.1.17), encoded by SCO0821 or SCO4962 or SCO5469.
- NAD+ + L-Threonine => H+ + NADH + L-2-Amino-3-oxobutanoate in the cytoplasm. L-threonine dehydrogenase (EC 1.1.1.103), encoded by SCO6799.

Genes: SCO4837, SCO5470, SCO5364, SCO6800, SCO2145, SCO6466, SCO5515, SCO4366, SCO1808, SCO0821, SCO4962, SCO5469, SCO6799

Subsystem: Glycine and Serine Metabolism